Kinetic measurements of one enzymatic reaction
Bacillus sp.: dimethylpropiothetin dethiomethylase (EC 4.4.1.3). Source: Thermostable S-alkylcysteine alpha, beta-lyase from a thermophile: purification and properties (PMID 1368609).
  - forward direction; cofactor Pyridoxal phosphate; pH 9.5, 50 °C; Vmax/Km(S-Carboxymethyl-L-cysteine) 0.1167 l g^-1 s^-1, concentration(S-Carboxymethyl-L-cysteine) 0 to 0.02 M, Vmax 0.0055 mol s^-1 g^-1, concentration(Pyridoxal phosphate) 1e-05 M, Km(S-Carboxymethyl-L-cysteine) 0.049 M

Reaction: H2O + S-Carboxymethyl-L-cysteine <-> Pyruvate + NH3 + Thioglycolate (SABIO-RK)